7alpha-hydroxy-3-oxo-5beta-cholanate (cpd33248) in ModelSEED biochemistry

formula C24H37O4, charge -1, mass 389.554; SMILES C[C@H](CCC(=O)[O-])[C@H]1CC[C@H]2[C@@H]3[C@H](O)C[C@@H]4CC(=O)CC[C@]4(C)[C@H]3CC[C@]12C; InChIKey KNVADAPHVNKTEP-CIGXQKLNSA-M

Synonyms: (5beta,7alpha)-7-hydroxy-3-oxocholan-24-oate; 3-oxochenodeoxycholate; 7alpha-hydroxy-3-oxo-5beta-cholan-24-oate

MetaCyc CPD-18825; ChEBI 87731

Formed in:
- NAD + Isochenodeoxycholate <=> NADH + H+ + 7alpha-hydroxy-3-oxo-5beta-cholanate (rxn44391)
- NAD + Chenodiol <=> NADH + H+ + 7alpha-hydroxy-3-oxo-5beta-cholanate (rxn46201)
- NADP + Chenodiol <=> NADPH + H+ + 7alpha-hydroxy-3-oxo-5beta-cholanate (rxn47026)
- NADP + Isochenodeoxycholate <=> NADPH + H+ + 7alpha-hydroxy-3-oxo-5beta-cholanate (rxn48378)